Candidate Homo sapiens genes, from OCR of the figure and alias matching: TRAF2, LYN, SYK, BTK, RELB, STAT3, BCR

Caption: B-cell activating factor (BAFF)-BCR crosstalk in chronic lymphocytic leukemia (CLL) cells. BAFF-R engagement stabilizes NIK within the NIK/TRAF2/TRAF3/cIAP1/2 complex, promoting the non-canonical NFκB pathway activity. SYK recruitment to TRAF2/TRAF3 assists BAFF-mediated activation of BCR signaling, which contributes to activation of the canonical NFκB. Concurrently, SYK induces STAT3 transcription factor, thereby up-regulating Mcl-1, a pro-survival Bcl-2 family member.
Paper: SYK inhibition thwarts the BAFF - B-cell receptor crosstalk and thereby antagonizes Mcl-1 in chronic lymphocytic leukemia. Cody Paiva, et al. Haematologica. 2017 Nov;102(11):1890-1900. PMC5664393, F7
Pathway figure: B-cell activating factor (BAFF)-BCR crosstalk in chronic lymphocytic leukemia (CLL) cells
